MNXR207221: reaction in the MetaNetX namespace

Reaction: (2S)-hydroxybutanoate [side 1] + pyruvate [side 2] = (2S)-hydroxybutanoate [side 2] + pyruvate [side 1]
Mass and charge balanced. Transport between compartments.
Compounds:
- (2S)-hydroxybutanoate (MNXM1363881; chebi:73709), C4H7O3, charge -1, SMILES CC[C@H](O)C(=O)[O-]
- pyruvate (MNXM23; chebi:15361), C3H3O3, charge -1, SMILES CC(=O)C(=O)[O-]

The same reaction in each source database:
- VMH r2086: 2-Hydroxybutyrate [cytosol] + Pyruvate [extracellular] => Pyruvate [cytosol] + 2-Hydroxybutyrate [extracellular]
